Peptidoglycan recycling in Stenotrophomonas maltophilia (strain R551-3)

Class: Cell wall biogenesis

Member: Beta-hexosaminidase, gene nagZ (Smal_2968), UniProt B4SRK3, EC 3.2.1.52
  Hydrolysis of terminal non-reducing N-acetyl-D-hexosamine residues in N-acetyl-beta-D-hexosaminides.
  Location: Cytoplasm
  Evidence for the pathway: by sequence model
